Kinetic measurements of one enzymatic reaction
Bacillus cereus: aconitate hydratase (EC 4.2.1.3). Source: Studies on two isozymes of aconitase from Bacillus cereus T. III. Enzymatic properties (PMID 7257).
  - forward direction; rate law Michaelis-Menten; pH 7.4; Km(Citrate) 0.01 M, concentration(Citrate) 0.0005 to 0.004 M, concentration(unknown compound) 0.05 mg/ml
  - forward direction; rate law Michaelis-Menten; pH 7.4; concentration(Citrate) 0.0005 to 0.004 M, Km(Citrate) 0.0014 M, concentration(unknown compound) 0.04 mg/ml
Bos taurus: aconitate hydratase (EC 4.2.1.3).
  - reverse direction; rate law Competitive inhibition; pH 7.4, 25 °C; Ki(cis-Aconitate) 0.00079 M, concentration(unknown compound) 0.04 to 0.06 mg/ml, concentration(cis-Aconitate) 0.00017 to 0.001 M, concentration(trans-Aconitate) 0 to 0.003 M
  - reverse direction; rate law Competitive inhibition; pH 7.4, 25 °C; Ki(cis-Aconitate) 0.00106 M, concentration(trans-Aconitate) 0 to 0.003 M, concentration(unknown compound) 0.04 to 0.06 mg/ml, concentration(cis-Aconitate) 0.00017 to 0.001 M
  - reverse direction; rate law Competitive inhibition; pH 7.4, 25 °C; concentration(L-threo-Isocitrate) 0 to 0.003 M, concentration(cis-Aconitate) 0.00017 to 0.001 M, Ki(L-threo-Isocitrate) 0.004 M, concentration(unknown compound) 0.04 to 0.06 mg/ml
Escherichia coli: aconitate hydratase (EC 4.2.1.3).
  - reverse direction; rate law Michaelis-Menten; recombinant; pH 7.4, 20 °C; Vmax/Km(cis-Aconitate) 35 to 40.73 l g^-1 s^-1, Km(cis-Aconitate) 1.6e-05 to 2e-05 M, concentration(cis-Aconitate) 1e-05 to 0.04 M, Vmax 0.0006517 to 0.0007 mol s^-1 g^-1
Escherichia coli: aconitate hydratase (EC 4.2.1.3), acnA (P25516). Source: Biochemical and spectroscopic characterization of Escherichia coli aconitases (AcnA and AcnB) (PMID 10585860).
  - forward direction; rate law Michaelis-Menten; recombinant; pH 7.4, 20 °C; concentration(Citrate) 0.0004 to 0.04 M, Vmax 0.0001022 to 0.0001033 mol s^-1 g^-1, Vmax/Km(Citrate) 0.06883 to 0.089 l g^-1 s^-1, Km(Citrate) 0.00115 to 0.0015 M
  - reverse direction; rate law Michaelis-Menten; recombinant; pH 7.4, 20 °C; Vmax 0.0002317 to 0.0002417 mol s^-1 g^-1, Km(cis-Aconitate) 5.3e-05 to 6e-05 M, Vmax/Km(cis-Aconitate) 4.033 to 4.367 l g^-1 s^-1, concentration(cis-Aconitate) 1e-05 to 0.04 M
Escherichia coli: aconitate hydratase (EC 4.2.1.3), acnB (P36683). Source: Biochemical and spectroscopic characterization of Escherichia coli aconitases (AcnA and AcnB) (PMID 10585860).
  - forward direction; rate law Michaelis-Menten; recombinant; pH 7.4, 20 °C; concentration(Citrate) 0.0004 to 0.04 M, Km(Citrate) 0.011 to 0.0112 M, Vmax 0.0003933 to 0.0004033 mol s^-1 g^-1, Vmax/Km(Citrate) 0.03517 to 0.036 l g^-1 s^-1
Helicobacter pylori: aconitate hydratase (EC 4.2.1.3).
  - reverse direction; pH 7.4, 37 °C; concentration(cis-Aconitate) 0 to 0.05 M, Vmax 5.017e-06 ± 2e-07 mol s^-1 g^-1, Km(cis-Aconitate) 0.0068 ± 0.0008 M
Rattus norvegicus: aconitate hydratase (EC 4.2.1.3), Aco1 (Q63270). Source: Parallel partial purification of cytoplasmic and mitochondrial aconitate hydratases from rat liver (PMID 4736701).
  - forward direction; tissue liver; pH 7.5, 25 °C; Km(Citrate) 0.00041 M
Rattus norvegicus: aconitate hydratase (EC 4.2.1.3), Aco2 (Q9ER34). Source: Parallel partial purification of cytoplasmic and mitochondrial aconitate hydratases from rat liver (PMID 4736701).
  - forward direction; tissue liver; pH 7.5, 25 °C; Km(Citrate) 0.00048 M
Sulfolobus acidocaldarius: aconitate hydratase (EC 4.2.1.3), acnA (Q4J9H0), aceA (Q4J6V4), acnA (Q4J9H0). Source: Purification and characterization of the first archaeal aconitase from the thermoacidophilic Sulfolobus acidocaldariu (PMID 11248696).
  - forward direction; pH 8.4, 75 °C; concentration(Citrate) 0.00025 to 0.01 M, Km(Citrate) 0.0029 ± 0.00057 M
  - reverse direction; pH 8.4, 75 °C; Km(cis-Aconitate) 0.000108 ± 1.3e-05 M, concentration(cis-Aconitate) 8e-06 to 0.0005 M
  - forward direction; pH 8.5, 70 °C; concentration(Citrate) 1.6e-05 to 0.002 M, Km(Citrate) 0.000358 ± 3.6e-05 M
  - reverse direction; pH 8.5, 70 °C; concentration(cis-Aconitate) 4e-06 to 0.0005 M, Km(cis-Aconitate) 5.3e-05 ± 8e-06 M
  - reverse direction; inhibited by Fluorocitrate; rate law Inhibition; pH 8.4, 75 °C; Ki(Fluorocitrate) 5.8e-05 M, concentration(cis-Aconitate) 0.00025 M
  - reverse direction; inhibited by trans-Aconitate; rate law Inhibition; pH 8.4, 75 °C; concentration(cis-Aconitate) 0.00025 M, Ki(trans-Aconitate) 0.00028 M
  - reverse direction; inhibited by Tricarballylate; rate law Inhibition; pH 8.4, 75 °C; Ki(Tricarballylate) 0.0086 M, concentration(cis-Aconitate) 0.00025 M
Trypanosoma brucei brucei: aconitate hydratase (EC 4.2.1.3), ACO (Q9NJQ8). Source: A developmentally regulated aconitase related to iron-regulatory protein-1 is localized in the cytoplasm and in the mitochondrion of Trypanosoma brucei (PMID 10644738).
  - forward direction; cofactor [4Fe-4S] cluster

Reaction: Citrate <-> H2O + cis-Aconitate (SABIO-RK)